TNKS (tankyrase)
Homo sapiens, PhosphoSitePlus regulatory sites

Protein type: EC 2.4.2.30; Transferase
UniProt: O95271

Modified sites with a known effect (5):
- T839 phosphorylation: DTQGRNStPLHLAAG | domain Ank_4 | function: protein stabilization; intracellular localization; enzymatic activity, induced | process: cell cycle regulation; cell growth, induced | PMID 21818122
- T930 phosphorylation: LAHGADPtMKNQEGQ | domain Ank_5 | function: protein stabilization; intracellular localization; enzymatic activity, induced | process: cell cycle regulation; cell growth, induced | PMID 21818122
- S978 phosphorylation: VVSASLIsPASTPSC | function: protein stabilization; intracellular localization; enzymatic activity, induced | process: cell cycle regulation; cell growth, induced | PMID 21818122
- T982 phosphorylation: SLISPAStPSCLSAA | function: protein stabilization; intracellular localization; enzymatic activity, induced | process: cell cycle regulation; cell growth, induced | PMID 21818122
- T1128 phosphorylation: VEEEMQStIREHRDG | domain PARP | function: protein stabilization; intracellular localization; enzymatic activity, induced | process: cell cycle regulation; cell growth, induced | PMID 21818122
